Pathway: phosphatidylethanolamine biosynthesis
Organism: Solidesulfovibrio magneticus (strain ATCC 700980 / DSM 13731 / RS-1) (Desulfovibrio magneticus)

Class: Phospholipid metabolism

Sub-pathway: phosphatidylethanolamine from CDP-diacylglycerol
Step 2 of 2: Phosphatidylserine decarboxylase proenzyme, gene psd (DMR_15960), UniProt C4XPA6, EC 4.1.1.65
  a 1,2-diacyl-sn-glycero-3-phospho-L-serine + H(+) = a 1,2-diacyl-sn-glycero-3-phosphoethanolamine + CO2 [RHEA:20828]
  Cofactors: pyruvate
  Location: Cell membrane; Peripheral membrane protein
  Evidence for the pathway: by sequence model
